Regulon: CzrA regulon
Species: Eubacterium rectale ATCC 33656
Database: RegPrecise 3
Biological process: Zinc resistance; Nickel resistance; Copper resistance; Cobalt resistance; Cadmium resistance
Effector: Zinc ion, (Zn2+); Silver ion, (Ag+); Nickel ion, (Ni2+); Copper ion, (Cu2+); Cobalt ion, (Co2+); Cadmium, ion (Cd2+)
Regulator family: ArsR
Regulator locus tag: EUBREC_2967
Regulog: CzrA - Clostridia-3
Regulator type: Transcription factor
Regulation mode: repressor
Size: 2 genes in 1 operons
Method: comparative genomics reconstruction; positions are relative to the first gene's start codon

Regulated operons:
Operon PF00403-cadA
  Site: CATATGAACAATCATTCATATG at -78 (score 6.2)
  PF00403 (EUBREC_2969): Heavy-metal-associated domain
  cadA (EUBREC_2968): Lead, cadmium, zinc and mercury transporting ATPase (EC 3.6.3.3) (EC 3.6.3.5); Copper-translocating P-type ATPase (EC 3.6.3.4)
